MNXR123504: cis,cis-delta13,25-3-oxo-C44:2-[acyl-carrier protein] reductase

Reaction: O-[S-(3R-hydroxy-13Z,25Z-tetratetracontadienoylpantetheine)-4'-phosphoryl]-L-serine residue + NADP(+) = O-[S-3-oxo-(13Z,25Z-tetratetracontadienoylpantetheine)-4'-phosphoryl]-L-serine residue + H(+) + NADPH
Mass and charge balanced.
Compounds:
- O-[S-(3R-hydroxy-13Z,25Z-tetratetracontadienoylpantetheine)-4'-phosphoryl]-L-serine residue (MNXM11018; chebi:87895), C58H107N3O10PS*2, charge -1, SMILES [*]N[C@@H](COP(=O)([O-])OCC(C)(C)[C@@H](O)C(=O)NCCC(=O)NCCSC(=O)C[C@H](O)CCCCCCCCC/C=C\CCCCCCCCCC/C=C\CCCCCCCCCCCCCCCCCC)C([*])=O
- NADP(+) (MNXM5; chebi:58349), C21H25N7O17P3, charge -3, SMILES NC(=O)C1=CC=C[N+]([C@@H]2O[C@H](COP(=O)([O-])OP(=O)([O-])OC[C@H]3O[C@@H](N4C=NC5=C4N=CN=C5N)[C@H](OP(=O)([O-])[O-])[C@@H]3O)[C@@H](O)[C@H]2O)=C1
- O-[S-3-oxo-(13Z,25Z-tetratetracontadienoylpantetheine)-4'-phosphoryl]-L-serine residue (MNXM11019; chebi:87894), C58H105N3O10PS*2, charge -1, SMILES [*]N[C@@H](COP(=O)([O-])OCC(C)(C)[C@@H](O)C(=O)NCCC(=O)NCCSC(=O)CC(=O)CCCCCCCCC/C=C\CCCCCCCCCC/C=C\CCCCCCCCCCCCCCCCCC)C([*])=O
- H(+) (MNXM1; mnx:PROTON), H, charge 1, SMILES [H+]
- NADPH (MNXM738702; chebi:57783), C21H26N7O17P3, charge -4, SMILES NC(=O)C1=CN([C@@H]2O[C@H](COP(=O)([O-])OP(=O)([O-])OC[C@H]3O[C@@H](N4C=NC5=C4N=CN=C5N)[C@H](OP(=O)([O-])[O-])[C@@H]3O)[C@@H](O)[C@H]2O)C=CC1
EC numbers: 1.1.1.100 (3-oxoacyl-[acyl-carrier-protein] reductase); 1.1.1.M9

The same reaction in each source database:
- MetaCyc RXN1G-203 (cis,cis-delta13,25-3-oxo-C44:2-[acyl-carrier protein] reductase): a cis,cis-delta13,25-3-hydroxyC44:2-[acp] + NADP+ <= a cis,cis-delta13,25-3-oxo-C44:2-[acp] + NADPH + H+
- ModelSEED rxn26588 (cis,cis-delta13,25-3-oxo-C44:2-[acyl-carrier protein] reductase; RXN1G-203.c): NADPH + H+ + a cis,cis-delta13,25-3-oxo-C44:2-[acp] = NADP + a cis,cis-delta13,25-3-hydroxyC44:2-[acp]
- ModelSEED rxn38580 (cis,cis-delta13,25-3-oxo-C44:2-[acyl-carrier protein] reductase; RXN1G-203.d): NADPH + H+ + a cis,cis-delta13,25-3-oxo-C44:2-[acp] = NADP + a cis,cis-delta13,25-3-hydroxyC44:2-[acp]
- ModelSEED rxn38581 (cis,cis-delta13,25-3-oxo-C44:2-[acyl-carrier protein] reductase; RXN1G-203.m): NADPH + H+ + a cis,cis-delta13,25-3-oxo-C44:2-[acp] = NADP + a cis,cis-delta13,25-3-hydroxyC44:2-[acp]
- ModelSEED rxn38582 (cis,cis-delta13,25-3-oxo-C44:2-[acyl-carrier protein] reductase; RXN1G-203.n): NADPH + H+ + a cis,cis-delta13,25-3-oxo-C44:2-[acp] = NADP + a cis,cis-delta13,25-3-hydroxyC44:2-[acp]
